# Monounsaturated fatty acids

SwissLipids class SLM:000389821.
Abbreviation: MUFA
Parent class: Fatty acids
Formula: COOR
SMILES: [O-]C([*])=O
ChEBI: CHEBI:82680
Lipid structures in the class: 25